Compound: (3R)-3-Hydroxy-L-glutamate
KEGG compound C22314

Properties
* Formula: C5H9NO5
* Exact mass: 163.0481
* Mol weight: 163.13

Reactions
* L-Glutamate + 2-Oxoglutarate + Oxygen <=> (3R)-3-Hydroxy-L-glutamate + Succinate + CO2 (R12663, EC 1.14.11.76)

Cross-references
* CAS: 6208-98-6
* PubChem: 497619674
